N1-(5-Phospho-alpha-D-ribosyl)-5-hydroxybenzimidazole (cpd15826) in ModelSEED biochemistry

formula C12H13N2O8P, charge -2, mass 344.0

BiGG 5pr5hbz

Formed in:
- Nicotinate ribonucleotide + 5-hydroxybenzimidazole <=> H+ + Niacin + N1-(5-Phospho-alpha-D-ribosyl)-5-hydroxybenzimidazole (rxn10582)
Consumed in:
- H2O + N1-(5-Phospho-alpha-D-ribosyl)-5-hydroxybenzimidazole <=> Phosphate + N1-(alpha-D-ribosyl)-5-hydroxybenzimidazole (rxn10597)